Reaction: H(+) + Fe(III)-[N-(C-5-[deoxy-beta-D-glucosyl]-2,3-dihydroxybenzoyl)-L-serine]2 + H2O = Fe(III)-[N-(C-5-[deoxy-beta-D-glucosyl]-2,3-dihydroxybenzoyl)-L-serine] + N-(C-5-[deoxy-beta-D-glucosyl]-2,3-dihydroxybenzoyl)-L-serine
Mass and charge balanced.

The same reaction in each source database:
- Rhea: Fe(III)-[N-(C-5-[deoxy-beta-D-glucosyl]-2,3-dihydroxybenzoyl)-L-serine]2 + H2O + H(+) = Fe(III)-[N-(C-5-[deoxy-beta-D-glucosyl]-2,3-dihydroxybenzoyl)-L-serine] + N-(C-5-[deoxy-beta-D-glucosyl]-2,3-dihydroxybenzoyl)-L-serine

Names: iron(III) salmochelin esterase
EC numbers: 3.1.1.109 (iron(III) salmochelin esterase)
Source identifiers: Rhea 60408
MetaNetX MNXR194055
